Claudin-2 (gene CLDN2, UniProt P57739, HMDBP07608); also called SP82

Organism: Homo sapiens
Location: Cell membrane; Multi-pass membrane protein; Cell junction; tight junction
General function: Involved in structural molecule activity
Specific function: Plays a major role in tight junction-specific obliteration of the intercellular space, through calcium- independent cell-adhesion activity
Domains: PMP22_Claudin (PF00822)

Associated metabolites:
Calcium

Gene Ontology:
Component: cell part; membrane; membrane part; plasma membrane part; cell junction; cell-cell junction; occluding junction; tight junction
Function: structural molecule activity

References:
PMID 15489334, PMID 15772651, PMID 12975309, PMID 16303743, PMID 15498874, PMID 11934881